Curated chemical-gene interactions, Comparative Toxicogenomics Database
Organism: Sus scrofa

The compound results in increased expression of protein:
- ATP1A1 (PMID 28438630)

Effects on cell and tissue processes:
- the compound inhibits the reaction [potassium chromate(VI) results in decreased activation of protein kinase A activity], in Spermatozoa (PMID 26582256)
- the compound inhibits the reaction [potassium chromate(VI) results in decreased peptidyl-tyrosine phosphorylation], in Spermatozoa (PMID 26582256)
- the compound results in increased positive regulation of viral life cycle, in Testis, Epithelial Cells, Cell Line (PMID 28438630)

Compound: Bucladesine (MeSH D003994)
